pseudouridine 5'-phosphatase
Rhea reaction RHEA:10944

Enzyme classification: EC 3.1.3.96, pseudouridine 5'-phosphatase
Equation: psi-UMP + H2O = pseudouridine + phosphate
Left side:
- psi-UMP [pseudouridine 5'-phosphate(2−)]: CHEBI:58380; formula C9H11N2O9P, charge -2; SMILES O=c1[nH]cc([C@@H]2O[C@H](COP(=O)([O-])[O-])[C@@H](O)[C@H]2O)c(=O)[nH]1
- H2O [water]: CHEBI:15377; formula H2O, charge 0; SMILES O
Right side:
- pseudouridine: CHEBI:17802; formula C9H12N2O6, charge 0; SMILES O=c1[nH]cc([C@@H]2O[C@H](CO)[C@@H](O)[C@H]2O)c(=O)[nH]1
- phosphate [hydrogenphosphate]: CHEBI:43474; formula HO4P, charge -2; SMILES O=P([O-])([O-])O
Reaction SMILES (left to right): O=C1NC=C([C@@H]2O[C@H](COP(=O)([O-])[O-])[C@@H](O)[C@H]2O)C(=O)N1.[H]O[H]>>O=C1NC=C([C@@H]2O[C@H](CO)[C@@H](O)[C@H]2O)C(=O)N1.O=P([O-])([O-])O
Status: approved, chemically balanced.
Gene Ontology function: GO:1990738 pseudouridine 5'-phosphatase activity
Cross-references: Reactome R-HSA-6788295.3; MetaCyc RXN-15703

Enzymes curated in Swiss-Prot (4 proteins, 4 organisms):
- Homo sapiens (Human): PUDP, Pseudouridine-5'-phosphatase (Q08623; experimental; PMID:20722631)
- Drosophila melanogaster (Fruit fly): Gs1l, Probable pseudouridine-5'-phosphatase (Q94529)
- Mus musculus (Mouse): Pudp, Pseudouridine-5'-phosphatase (Q9D5U5)
- Saccharomyces cerevisiae (strain ATCC 204508 / S288c) (Baker's yeast): YKL033W-A, Probable pseudouridine-5'-phosphatase YKL033W-A (Q86ZR7; physiological direction left-to-right; curator inference; PMID:26071590)

Literature: PMID:20722631
